Organism: Escherichia coli K-12
Assembly: Heterooctamer

Components:
mlc (DNA-binding transcriptional repressor Mlc, UniProt P50456)
ptsG (PTS system glucose-specific EIICB component, UniProt P69786)

PDB structures: 3bp8
Evidence: physical interaction evidence used in manual assertion (ECO:0000353); intact:EBI-15689903
References: PMID 18319344

Complex: mlc-EIIB transcriptional regulator complex
Complex Portal accession: CPX-2242

Transcriptional regulation complex that acts to sequester the mlc transcriptional repressor that regulates the expression of proteins that are part of the phosphotransferase system for sugar uptake. In the absence of glucose, ptsG mainly exists in a phosphorylated form and does not bind mlc. When glucose is available, transported glucose takes the glucose-specific enzyme II complex (CPX-5943) forms and transfer the phosphate residue onto its glucose ligand. Dephosphorylated membrane-bound ptsG binds mlc and sequesters it from its target promoters. This leads to increased synthesis of ptsG and other phosphotransferase system proteins required for glucose import and metabolism.

Properties: The mlc protein contains a flexible hinge between the EIIB-binding domain, and an oligomerization domain. The flexibiliy of this hinge allows the adjustment of the spatial arrangement of HTH motifs in mlc to that of major grooves in DNA, conferring the DNA-binding ability of Mlc. Restriction of conformational freedom resulting from the anchoring of mlc to the membrane by binding to ptsG could be the primary cause of its loss of DNA-binding activity.

Gene Ontology: membrane (GO:0016020); regulation of transcription, DNA-templated (GO:0006355)